Organisms with evidence: Vibrio cholerae
Source: MetaCyc
The source copy stores no step order; order and directions below are inferred from shared metabolites.

Reaction steps:
1. 2,3-dihydroxybenzoyl-[MxcF aryl-carrier protein] + L-lysyl-[MxcG non-ribosomal peptide synthase] => N6-(2,3-dihydsroxybenzoyl)-L-lysyl-[MxcG non-ribosomal peptide synthase] + a holo-[MxcF aryl-carrier protein] + H+
   enzyme: 2,3-dyhydroxybenzoate:lysine transferase, gene not recorded
   follows step 7, 3
2. ATP + 2,3-dihydroxybenzoate + H+ => (2,3-dihydroxybenzoyl)adenylate + diphosphate (EC 2.7.7.58)
   enzyme: (2,3-dihydroxybenzoyl)adenylate synthase [Vibrio cholerae], encoded by vibE (VC_0772)
3. (2,3-dihydroxybenzoyl)adenylate + a holo-[MxcF aryl-carrier protein] => 2,3-dihydroxybenzoyl-[MxcF aryl-carrier protein] + AMP + H+
   enzyme: 2,3-dihydroxybenzoate-[aryl-carrier protein] ligase MxcE, gene not recorded
   follows step 4, 1
4. 2,3-dihydroxybenzoyl-[MxcF aryl-carrier protein] + N6-(2,3-dihydsroxybenzoyl)-L-lysyl-[MxcG non-ribosomal peptide synthase] => N1,N6-(di-2,3-dihydroxybenzoyl)-L-lysyl-[MxcG non-ribosomal peptide synthase] + a holo-[MxcF aryl-carrier protein] + H+
   enzyme: 2,3-dyhydroxybenzoate:lysine transferase, gene not recorded
   follows step 1
5. N1,N6-(di-2,3-dihydroxybenzoyl)-L-lysyl-[MxcG non-ribosomal peptide synthase] + NADPH + H+ => myxochelin aldehyde intermediate + a holo-[MxcG non-ribosomal peptide synthase] + NADP+
   enzyme: N1,N6-(di-2,3-dihydroxybenzoyl)-L-lysine reductase, gene not recorded
6. L-lysine + ATP + H+ => (L-lysyl)adenylate + diphosphate
   enzyme: myxochelin non-ribosomal peptide synthase MxcG, gene not recorded
7. (L-lysyl)adenylate + a holo-[MxcG non-ribosomal peptide synthase] => L-lysyl-[MxcG non-ribosomal peptide synthase] + AMP + H+
   enzyme: myxochelin non-ribosomal peptide synthase MxcG, gene not recorded
   follows step 5
8. myxochelin aldehyde intermediate + NADPH + H+ => myxochelin A + NADP+ (EC 1.1.1.-)
   enzyme: myxochelin aldehyde reductase, gene not recorded
   follows step 5
9. myxochelin aldehyde intermediate + L-glutamate => myxochelin B + 2-oxoglutarate + H+ (EC 2.6.1.-)
   enzyme: myxocheline aldehyde aminotransferase, gene not recorded
   follows step 5

Genes (1): vibE

The pathway described above is: myxochelin A and B biosynthesis

Identifier: PWY-8383
Pathway class: Siderophore and Metallophore Biosynthesis
Expected taxonomic range: Myxococcales
